YOR343W-B (SGD:S000007356)
GO-CAM causal activity model. Organism: Saccharomyces cerevisiae S288C.

Annotated activities:
- YOR343W-B has DNA-directed DNA polymerase activity [sequence similarity: PMID 9582191]
- YOR343W-B has RNA binding [sequence similarity: PMID 9582191]
- YOR343W-B has RNA nuclease activity [sequence similarity: PMID 9582191]
- YOR343W-B has RNA-directed DNA polymerase activity [sequence similarity: PMID 9582191]
- YOR343W-B acts in retrotransposition [sequence similarity: PMID 9582191]
- YOR343W-B has peptidase activity [sequence similarity: PMID 9582191]
- YOR343W-B has zinc ion binding [automatically integrated combinatorial: PMID 30358795]
Other statements:
- YOR343W-B (located in nucleus) [direct assay: PMID 9448009]
- YOR343W-B (located in retrotransposon nucleocapsid) [sequence similarity: PMID 9582191]